ITGB1BP1: pathway-derived functional interactions
Reactome functional interaction network. Organism: Homo sapiens.

ITGB1BP1 is acted on by [expression control] CEBPB, CTCF, CTCFL, EGR1, EP300, FOSL2, FOXA1, FOXA2, GABPA, HDAC2, HEY1, HNF4A, HNF4G, JUN, JUNB, JUND, MAFF, MAX, MYC, RXRA, SMARCB1, SMARCC1, SP1, SPI1, SRF, TAF1, TFAP2A, TFAP2C, USF1, YY1, ZNF263.